MNXR165233: reaction in the MetaNetX namespace

Reaction: (3R)-hydroxynonanoyl-CoA + a soluble [acyl-carrier protein] = O-(S-3R-hydroxynonanoylpantetheine-4'-phosphoryl)-L-serine residue + CoA
Mass and charge balanced.
Compounds:
- (3R)-hydroxynonanoyl-CoA (MNXM1101953; metacycM:CPD-15658), C30H48N7O18P3S, charge -4, SMILES CCCCCC[C@@H](O)CC(=O)SCCNC(=O)CCNC(=O)[C@H](O)C(C)(C)COP(=O)([O-])OP(=O)([O-])OC[C@H]1O[C@@H](N2C=NC3=C2N=CN=C3N)[C@H](O)[C@@H]1OP(=O)([O-])[O-]
- a soluble [acyl-carrier protein] (MNXM740695; metacycM:ACP), C14H25N3O8PS*2, charge -1, SMILES [*]N[C@@H](COP(=O)([O-])OCC(C)(C)[C@@H](O)C(=O)NCCC(=O)NCCS)C([*])=O
- O-(S-3R-hydroxynonanoylpantetheine-4'-phosphoryl)-L-serine residue (MNXM158853; chebi:78988), C23H41N3O10PS*2, charge -1, SMILES [*]N[C@@H](COP(=O)([O-])OCC(C)(C)[C@@H](O)C(=O)NCCC(=O)NCCSC(=O)C[C@H](O)CCCCCC)C([*])=O
- CoA (MNXM727276; chebi:57287), C21H32N7O16P3S, charge -4, SMILES CC(C)(COP(=O)([O-])OP(=O)([O-])OC[C@H]1O[C@@H](N2C=NC3=C2N=CN=C3N)[C@H](O)[C@@H]1OP(=O)([O-])[O-])[C@@H](O)C(=O)NCCC(=O)NCCS
EC numbers: 2.4.1

The same reaction in each source database:
- MetaCyc RXN-21037: a (3R)-3-hydroxynonanoyl-[acp] + coenzyme A => (3R)-hydroxynonanoyl-CoA + a soluble [acyl-carrier protein]
